Gene cluster studied by experiment.
Organism: Cupriavidus necator
Genome: AM260479.1, 327968-338299
Loci: H16_A0310-H16_A0316
Evidence: gene deletion mutant and growth assay
PMID: 21478317

Genes in order:

H16_A0310 (h16_A0310), 1-723 (-): transcription factor, GntR,DBD-SUPERFAMILY + 0037767
H16_A0311 (nagF), 1116-3668 (+): transporter, TC 4.A.1.1.15
H16_A0312 (nagE), 3726-5435 (+): transporter, TC 4.A.1.1.15
H16_A0313 (nagC), 5552-6616 (+): transporter, TC 1.B.1.4.2
H16_A0314 (nagA), 6659-7762 (+): CAZyme, CE9
H16_A0315 (nagB), 7755-8786 (+): signal transduction protein, SIS,SIS
H16_A0316 (zwf1), 8845-10332 (+): Glucose-6-phosphate 1-dehydrogenase

Name of this entry: glycosaminoglycan degradation locus of Cupriavidus necator (PUL0396).